STM1 (SGD:S000004140)
Organism: Saccharomyces cerevisiae S288C
Type: Gene Ontology causal activity model

Annotated activities:
- STM1 has DNA binding [direct assay: PMID 15654430]
- STM1 has RNA binding [direct assay: PMID 40315826]
- STM1 acts in negative regulation of apoptotic process [direct assay: PMID 11514626]
- STM1 acts in TOR signaling [mutant phenotype: PMID 16580682]
- STM1 acts causally upstream of or within cytosolic ribosome hibernation [mutant phenotype: PMID 36691768]
- STM1 acts causally upstream of or within negative regulation of translation [mutant phenotype: PMID 21460238]
- STM1 acts in telomere maintenance [genetic interaction: PMID 12207228]
- STM1 acts in regulation of translational initiation in response to stress [mutant phenotype: PMID 16580682]
- STM1 has ribosome binding [direct assay: PMID 15044472]
- STM1 has telomeric repeat DNA binding [direct assay: PMID 15044472]
- STM1 has transcription regulator activator activity; input IFH1; part of ribosome biogenesis [genetic interaction, mutant phenotype: PMID 40315826]
- STM1 has triplex DNA binding [direct assay: PMID 18029617]
Other statements:
- STM1 (active in cytosol) [direct assay: PMID 40315826]
- STM1 (active in nucleolus) [physical interaction: PMID 40315826]
- STM1 (located in cytoplasm) [direct assay: PMID 15044472]